Buserelin
Homo sapiens, Comparative Toxicogenomics Database, MeSH D002064

Buserelin results in increased expression of protein:
- BAX, CASP3, CASP9 (PMID 15965100)

Buserelin affects the localization of protein:
- CYCS (PMID 15965100)

Interactions in context:
- [Buserelin co-treated with CGB3 protein] results in increased expression of ABCC3 mRNA (PMID 19955106)
- [Buserelin co-treated with CGB3 protein] results in increased expression of AHNAK2 mRNA (PMID 19955106)
- [Buserelin co-treated with CGB3 protein] results in decreased expression of DKK2 mRNA (PMID 19955106)
- [Buserelin co-treated with CGB3 protein] results in decreased expression of SFRP4 mRNA (PMID 19955106)
- [Buserelin co-treated with CGB3 protein] results in increased expression of DKK1 mRNA (PMID 19955106)
- [Buserelin co-treated with CGB3 protein] results in increased expression of DKK1 protein (PMID 19955106)
- [Buserelin co-treated with CGB3 protein] results in increased expression of MUC16 mRNA (PMID 19955106)
- Buserelin inhibits the reaction [Doxorubicin inhibits the reaction [FSHB protein results in increased chemical synthesis of Estradiol]] (PMID 17028438)
- Buserelin binds to and results in increased activity of GNRHR protein (PMID 15212170)
- Buserelin inhibits the reaction [GNRHR protein results in increased transport of deslorelin] (PMID 15212170)
